A pathway in Escherichia coli.

Interactions:
- Chorismate is converted to 4-amino-4-deoxychorismate (catalysed by pabA:pabB complex)
- 4-amino-4-deoxychorismate is converted to p-Aminobenzoic acid (catalysed by pabC)
- p-Aminobenzoic acid is converted to 4-Aminophenol (catalysed by 4ABH (muschroom))
- 4-Aminophenol is converted to Acetaminophen (catalysed by nhoA)
- Chorismate is converted to Anthranilate (also taking part, side not shown in the drawing: Ammonia; catalysed by trpE)
- Anthranilate is converted to 4-Aminophenol (catalysed by 4ABH (muschroom))

Genes and proteins (5): pabA, nhoA, pabB, pabC, trpE

Metabolites: 4-amino-4-deoxychorismate (CHEBI:35181), Chorismate (HMDB0012199), Acetaminophen (HMDB0001859), 4-Aminophenol (HMDB0001169), p-Aminobenzoic acid (HMDB0001392), Ammonia (HMDB0000051), Anthranilate (PubChem-compound 227)

This is the pathway: Acetaminophen synthesis
Organism: Escherichia coli. WikiPathways WP2886.
Classified as: paracetamol drug pathway; classic metabolic pathway; drug pathway

Synthetic biology approaches to acetaminophen production. The first reaction path in E.coli has been successfully tested experimentally. The second path in Synechocystis is proposed hypothetically by Menezes, et al. in a study considering synthetic biology approaches to resource utilization on future space missions.

Diagram labels: Escherichia coli; Synechocystis sp. PCC 6803
Literature for components:
- 4ABH (muschroom): PMID 10423528
References:
- Menezes AA et al. (2015) Towards synthetic biological approaches to resource utilization on space missions. J R Soc Interface. PMID 25376875
- Mizutani Y et al. (1999) A new UV method for serum gamma-glutamyltransferase assay using recombinant 4-aminobenzoate hydroxylase as a coupling enzyme. J Biochem. PMID 10423528